taok2b (ZFIN:ZDB-GENE-110603-3)
Organism: Danio rerio
Type: Gene Ontology causal activity model

Annotated activities:
- taok2b acts causally upstream of or within midbrain development [mutant phenotype: PMID 22566537]